RHEA:55092: sucrose synthase

Enzyme classification: EC 2.4.1.13, sucrose synthase
Equation: D-fructose + UDP-alpha-D-glucose = sucrose + UDP + H(+)
Left side:
- D-fructose [D-fructofuranose]: CHEBI:37721; formula C6H12O6, charge 0; SMILES OC[C@H]1OC(O)(CO)[C@@H](O)[C@@H]1O
- UDP-alpha-D-glucose [UDP-α-D-glucose(2−)]: CHEBI:58885; formula C15H22N2O17P2, charge -2; SMILES O=c1ccn([C@@H]2O[C@H](COP(=O)([O-])OP(=O)([O-])O[C@H]3O[C@H](CO)[C@@H](O)[C@H](O)[C@H]3O)[C@@H](O)[C@H]2O)c(=O)[nH]1
Right side:
- sucrose: CHEBI:17992; formula C12H22O11, charge 0; SMILES OC[C@H]1O[C@@](CO)(O[C@H]2O[C@H](CO)[C@@H](O)[C@H](O)[C@H]2O)[C@@H](O)[C@@H]1O
- UDP [UDP(3−)]: CHEBI:58223; formula C9H11N2O12P2, charge -3; SMILES O=c1ccn([C@@H]2O[C@H](COP(=O)([O-])OP(=O)([O-])[O-])[C@@H](O)[C@H]2O)c(=O)[nH]1
- H(+) [hydron]: CHEBI:15378; formula H, charge 1; SMILES [H+]
Reaction SMILES (left to right): OC[C@H]1OC(O)(CO)[C@@H](O)[C@@H]1O.O=C1C=CN([C@@H]2O[C@H](COP(=O)([O-])OP(=O)([O-])O[C@H]3O[C@H](CO)[C@@H](O)[C@H](O)[C@H]3O)[C@@H](O)[C@H]2O)C(=O)N1>>OC[C@H]1O[C@@](CO)(O[C@H]2O[C@H](CO)[C@@H](O)[C@H](O)[C@H]2O)[C@@H](O)[C@@H]1O.O=C1C=CN([C@@H]2O[C@H](COP(=O)([O-])OP(=O)([O-])[O-])[C@@H](O)[C@H]2O)C(=O)N1.[H+]
Status: approved, chemically balanced.
Gene Ontology function: GO:0016157 sucrose synthase activity
Cross-references: MetaCyc SUCROSE-SYNTHASE-RXN; KEGG R00806
Specific form of: an NDP-alpha-D-glucose + D-fructose = a ribonucleoside 5'-diphosphate + sucrose + H(+) (RHEA:16241)

Literature: PMID:12773636, PMID:10592030
